1-arsono-3-phospho-D-glycerate (cpd39503) in ModelSEED biochemistry

formula C3H4AsO10P, charge -4; SMILES O=C(O[As](=O)([O-])[O-])[C@H](O)COP(=O)([O-])[O-]; InChIKey NFEPGYRUGCYOSR-UWTATZPHSA-J

Synonyms: 1As3PGA; [(2R)-2-hydroxy-3-phosphopropanoyl]oxyarsonate

MetaCyc CPD1YI0-1; ChEBI 176523

Formed in:
- NAD + Glyceraldehyde3-phosphate + Arsenate <=> NADH + H+ + 1-arsono-3-phospho-D-glycerate (rxn56551)
- 1-arsono-3-phospho-D-glycerate [inside] <=> 1-arsono-3-phospho-D-glycerate [outside] (rxn59257)